Curated chemical-gene interactions, Comparative Toxicogenomics Database
Organism: Homo sapiens

The compound results in increased expression of mRNA:
- GSTA, GSTD2, GSTP1, NFE2L2, NQO1, TP53 (PMID 23063670)

The compound results in increased expression of protein:
- GSTA, GSTD2, GSTP1, NFE2L2, TP53 (PMID 23063670)

The compound results in decreased activity of protein:
- ACHE, BCHE, CA1, CA2 (PMID 28544359)

The compound affects the localization of protein:
- NFE2L2 (PMID 23063670)

The compound results in increased activity of protein:
- NFE2L2 (PMID 23063670)

Interactions in context:
- the compound analog binds to and affects the activity of CNR2 protein (PMID 16406364)
- the compound analog binds to and results in increased activity of NR1I2 protein (PMID 15872116)
- the compound analog binds to and affects the activity of TRPV1 protein (PMID 16406364)

Compound: Amides (MeSH D000577)
